Organism: Homo sapiens

Complexes listed under this subunit:
1. [this subunit] x3 [PDB; PDB:8u5y, PDB:8u61]

Subunit: RADX